# IscR2 regulon

Organism: Granulibacter bethesdensis CGDNIH1
Source: RegPrecise 3
Regulator type: Transcription factor
Regulation mode: activator (repressor)
Size: 8 genes in 1 operons
Method: comparative genomics reconstruction; positions are relative to the first gene's start codon

Regulated operons:
- iscR2-sufB-sufC-sufD-sufS-sufE2-sufT-sufA. Site: AAACAGGACTTAATTGGTCCAGTTA at -27 (score 6.5). Genes: iscR2 (GbCGDNIH1_1326): Iron-sulfur cluster regulator IscR; sufB (GbCGDNIH1_1325): Iron-sulfur cluster assembly protein SufB; sufC (GbCGDNIH1_1324): Iron-sulfur cluster assembly ATPase protein SufC; sufD (GbCGDNIH1_1323): Iron-sulfur (Fe-S) assembly protein SufD; sufS (GbCGDNIH1_1322): cysteine desulfurase SufS; sufE2 (GbCGDNIH1_1321): Putative iron-sulfur cluster assembly scaffold protein for SUF system, SufE2; sufT (GbCGDNIH1_1320): Iron sulfur cluster assembly protein SufT; sufA (GbCGDNIH1_1319): Iron binding protein SufA for iron-sulfur cluster assembly.

Biological process: Iron-sulfur cluster biogenesis
Effector: Iron-sulfur cluster redox state
Regulator family: Rrf2
Regulator locus tag: GbCGDNIH1_1326
Regulog: IscR2 - Rhodospirillales
